Phosphatidylethanolamine biosynthesis in Clostridium kluyveri (strain ATCC 8527 / DSM 555 / NBRC 12016 / NCIMB 10680 / K1)

Class: Phospholipid metabolism

Sub-pathway: phosphatidylethanolamine from CDP-diacylglycerol
Step 2 of 2: Phosphatidylserine decarboxylase proenzyme, gene psd (CKL_0049), UniProt A5N497, EC 4.1.1.65
  a 1,2-diacyl-sn-glycero-3-phospho-L-serine + H(+) = a 1,2-diacyl-sn-glycero-3-phosphoethanolamine + CO2 [RHEA:20828]
  Cofactors: pyruvate
  Location: Cell membrane; Peripheral membrane protein
  Evidence for the pathway: by sequence model
